Reaction catalysed:
- oxaloacetate + H(+) = pyruvate + CO2
Rhea reactions: oxaloacetate + H(+) = pyruvate + CO2 (RHEA:15641)
Cofactors recorded on its proteins: a divalent metal cation (94), Mg(2+) (42), Mn(2+) (7), Ni(2+) (2), Co(2+) (2), Zn(2+) (2)
Pathways recorded on its proteins:
- Carbohydrate acid metabolism; 2-dehydro-3-deoxy-D-gluconate degradation; D-glyceraldehyde 3-phosphate and pyruvate from 2-dehydro-3-deoxy-D-gluconate (1)
- Carbohydrate metabolism; glyoxylate and dicarboxylate metabolism (1)
- Secondary metabolite metabolism; lignin degradation (1)

Swiss-Prot proteins (139 in 113 organisms):
- Acinetobacter baylyi (strain ATCC 33305 / BD413 / ADP1): ACIAD1391 (Q6FCF4)
- Albidiferax ferrireducens (strain ATCC BAA-621 / DSM 15236 / T118) (Rhodoferax ferrireducens): Rfer_1955 (Q21X23)
- Alcanivorax borkumensis (strain ATCC 700651 / DSM 11573 / NCIMB 13689 / SK2): ABO_1245 (Q0VQ55)
- Alkalilimnicola ehrlichii (strain ATCC BAA-1101 / DSM 17681 / MLHE-1): Mlg_1172 (Q0A9G6)
- Arabidopsis thaliana (Mouse-ear cress): At3g02770 (Q9M8R9), At5g16450 (Q9FFE0), At5g56260 (Q9FH13)
- Aromatoleum aromaticum (strain DSM 19018 / LMG 30748 / EbN1) (Azoarcus sp. (strain EbN1)): AZOSEA25360 (Q5P203)
- Azotobacter vinelandii (strain DJ / ATCC BAA-1303): Avin_20130 (C1DEN4), Avin_23290 (C1DHC2)
- Bacillus anthracis: BA_3368 (Q81N49)
- Bacillus cereus (strain ATCC 10987 / NRS 248): BCE_3327 (Q734S7)
- Bacillus cereus (strain ZK / E33L): BCE33L3012 (Q638R8)
- Bacillus subtilis (strain 168): yisK (O06724)
- Bos taurus (Bovine): FAHD1 (Q2HJ98)
- Bradyrhizobium diazoefficiens (strain JCM 10833 / BCRC 13528 / IAM 13628 / NBRC 14792 / USDA 110): bll5266 (Q89JL7)
- Bradyrhizobium sp. (strain BTAi1 / ATCC BAA-1182): BBta_4901 (A5EL79)
- Bradyrhizobium sp. (strain ORS 278): BRADO3250 (A4YT21)
- Burkholderia mallei (strain ATCC 23344): BMA1593 (Q62J86)
- Burkholderia mallei (strain NCTC 10229): BMA10229_A3218 (A2SB35)
- Burkholderia mallei (strain NCTC 10247): BMA10247_1368 (A3MKY3)
- Burkholderia mallei (strain SAVP1): BMASAVP1_A2095 (A1V5A8)
- Burkholderia multivorans (strain ATCC 17616 / 249): Bmul_1223 (A9AHQ6)
- Burkholderia pseudomallei (strain 1106a): BURPS1106A_2531 (A3NWR9)
- Burkholderia pseudomallei (strain 1710b): BURPS1710b_2618 (Q3JQZ3)
- Burkholderia pseudomallei (strain 668): BURPS668_2477 (A3NAY8)
- Burkholderia pseudomallei (strain K96243): BPSL2194 (Q63SX7)
- Burkholderia thailandensis (strain ATCC 700388 / DSM 13276 / CCUG 48851 / CIP 106301 / E264): BTH_I1992 (Q2SX33)
- Chromobacterium violaceum (strain ATCC 12472 / DSM 30191 / JCM 1249 / CCUG 213 / NBRC 12614 / NCIMB 9131 / NCTC 9757 / MK): CV_1640 (Q7NXI6)
- Chromohalobacter israelensis (strain ATCC BAA-138 / DSM 3043 / CIP 106854 / NCIMB 13768 / 1H11) (Chromohalobacter salexigens): Csal_0251 (Q1R0Z3)
- Corynebacterium efficiens (strain DSM 44549 / YS-314 / AJ 12310 / JCM 11189 / NBRC 100395): CE0987 (Q8FQY0)
- Corynebacterium glutamicum (strain ATCC 13032 / DSM 20300 / JCM 1318 / BCRC 11384 / CCUG 27702 / LMG 3730 / NBRC 12168 / NCIMB 10025 / NRRL B-2784 / 534): Cgl0925 (Q8NRW6)
- Corynebacterium jeikeium (strain K411): jk0900 (Q4JVU3)
- Cupriavidus necator (strain ATCC 17699 / DSM 428 / KCTC 22496 / NCIMB 10442 / H16 / Stanier 337) (Ralstonia eutropha): H16_A2230 (Q0K9J4)
- Cupriavidus pinatubonensis (strain JMP 134 / LMG 1197) (Cupriavidus necator (strain JMP 134)): Reut_A1963 (Q46ZV6)
- Cupriavidus taiwanensis (strain DSM 17343 / BCRC 17206 / CCUG 44338 / CIP 107171 / LMG 19424 / R1) (Ralstonia taiwanensis (strain LMG 19424)): RALTA_A1769 (B3R2J3)
- Dechloromonas aromatica (strain RCB): Daro_3096 (Q47BF5)
- Deinococcus radiodurans (strain ATCC 13939 / DSM 20539 / JCM 16871 / CCUG 27074 / LMG 4051 / NBRC 15346 / NCIMB 9279 / VKM B-1422 / R1): DR_0859 (Q9RW10)
- Dictyostelium discoideum (Social amoeba): fahd1 (Q86I22)
- Ectopseudomonas mendocina (strain ymp) (Pseudomonas mendocina): Pmen_0689 (A4XQ41), Pmen_2087 (A4XU32)
- Escherichia coli (strain K12): eda (P0A955)
- Hahella chejuensis (strain KCTC 2396): HCH_02125 (Q2SK70)
- Halalkalibacterium halodurans (strain ATCC BAA-125 / DSM 18197 / FERM 7344 / JCM 9153 / C-125) (Bacillus halodurans): BH1938 (Q9KBI9)
- Halorhodospira halophila (strain DSM 244 / SL1) (Ectothiorhodospira halophila (strain DSM 244 / SL1)): Hhal_0465 (A1WU91)
- Homo sapiens (Human): FAHD1 (Q6P587)
- Laribacter hongkongensis (strain HLHK9): LHK_01472 (C1D7M1)
- Marinomonas sp. (strain MWYL1): Mmwyl1_2926 (A6VZF8), Mmwyl1_2071 (A6VX14)
- Methylococcus capsulatus (strain ATCC 33009 / NCIMB 11132 / Bath): MCA1813 (Q607E7)
- Mus musculus (Mouse): Fahd1 (Q8R0F8)
- Mycobacterium avium (strain 104): MAV_0174 (A0Q981)
- Mycobacterium bovis (strain ATCC BAA-935 / AF2122/97): BQ2027_MB3883 (P0A667)
- Mycobacterium bovis (strain BCG / Pasteur 1173P2): BCG_3916 (A1KQI8)
- Mycobacterium bovis (strain BCG / Tokyo 172 / ATCC 35737 / TMC 1019): JTY_3918 (C1AIV9)
- Mycobacterium leprae (strain Br4923): MLBr00066 (B8ZTT3)
- Mycobacterium leprae (strain TN): ML0066 (Q9CDD2)
- Mycobacterium sp. (strain JLS): Mjls_5435 (A3Q7S1)
- Mycobacterium sp. (strain KMS): Mkms_5144 (A1UNC5)
- Mycobacterium sp. (strain MCS): Mmcs_5056 (Q1B1S4)
- Mycobacterium tuberculosis (strain ATCC 25177 / H37Ra): MRA_3893 (A5U9I2)
- Mycobacterium tuberculosis (strain ATCC 25618 / H37Rv): mhpE (O06334), rraA (P9WGY3)
- Mycobacterium tuberculosis (strain CDC 1551 / Oshkosh): rraA (P9WGY2)
- Mycolicibacterium gilvum (strain PYR-GCK) (Mycobacterium gilvum (strain PYR-GCK)): Mflv_1124 (A4T3Z0)
- Mycolicibacterium paratuberculosis (strain ATCC BAA-968 / K-10) (Mycobacterium paratuberculosis): MAP_0181c (Q745I2)
- Mycolicibacterium smegmatis (strain ATCC 700084 / mc(2)155) (Mycobacterium smegmatis): rraA (A0R664)
- Mycolicibacterium vanbaalenii (strain DSM 7251 / JCM 13017 / BCRC 16820 / KCTC 9966 / NRRL B-24157 / PYR-1) (Mycobacterium vanbaalenii): Mvan_5682 (A1TGZ7)
- Nocardia farcinica (strain IFM 10152): NFA_1040 (Q5Z3P5)
- Paraburkholderia phymatum (strain DSM 17167 / CIP 108236 / LMG 21445 / STM815) (Burkholderia phymatum): Bphy_1374 (B2JIG2)
- Paraburkholderia phytofirmans (strain DSM 17436 / LMG 22146 / PsJN) (Burkholderia phytofirmans): Bphyt_2492 (B2SXN2)
- Paraburkholderia xenovorans (strain LB400): Bxeno_B0871 (Q13Q00), Bxeno_A2772 (Q13X79)
- Photobacterium profundum (strain SS9): PBPRA0549 (Q6LUQ3)
- Pongo abelii (Sumatran orangutan) (Pongo pygmaeus abelii): FAHD1 (Q5RDW0)
- Pseudomonas aeruginosa (strain ATCC 15692 / DSM 22644 / CIP 104116 / JCM 14847 / LMG 12228 / 1C / PRS 101 / PAO1): PA4872 (Q9HUU1), PA1772 (Q9I2W7)
- Pseudomonas aeruginosa (strain LESB58): PLES_52581 (B7V1T5), PLES_35571 (B7VBA7)
- Pseudomonas aeruginosa (strain UCBPP-PA14): PA14_64440 (Q02FE6), PA14_41640 (Q02KR3)
- Pseudomonas entomophila (strain DSM 28517 / CCUG 61470 / CECT 7985 / L48): PSEEN4356 (Q1I5P3), PSEEN1744 (Q1ICM4)
- Pseudomonas fluorescens: Q9S4U0
- Pseudomonas fluorescens (strain ATCC BAA-477 / NRRL B-23932 / Pf-5): PFL_2455 (Q4KDX1), PFL_1871 (Q4KFJ3)
- Pseudomonas fluorescens (strain Pf0-1): Pfl01_2052 (Q3KEL1), Pfl01_2772 (Q3KCJ2), Pfl01_1772 (Q3KFE1)
- Pseudomonas fluorescens (strain SBW25): PFLU_3105 (C3KBB4), PFLU_4617 (C3K0T6)
- Pseudomonas paraeruginosa (strain DSM 24068 / PA7) (Pseudomonas aeruginosa (strain PA7)): PSPA7_5594 (A6VCY0), PSPA7_3534 (A6V753)
- Pseudomonas putida (strain ATCC 47054 / DSM 6125 / CFBP 8728 / NCIMB 11950 / KT2440): PP_1389 (Q88N27), PP_2084 (Q88L51)
- Pseudomonas putida (strain ATCC 700007 / DSM 6899 / JCM 31910 / BCRC 17059 / LMG 24140 / F1): Pput_1361 (A5W059), Pput_4334 (A5W8J7), Pput_3656 (A5W6M0)
- Pseudomonas putida (strain GB-1): PputGB1_4424 (B0KV77), PputGB1_1595 (B0KG79)
- Pseudomonas putida (strain W619): PputW619_1029 (B1J195), PputW619_5152 (B1JFP4), PputW619_1602 (B1J596)
- Pseudomonas savastanoi pv. phaseolicola (strain 1448A / Race 6) (Pseudomonas syringae pv. phaseolicola (strain 1448A / Race 6)): PSPPH_1328 (Q48LY6), PSPPH_2063 (Q48JZ3)
- Pseudomonas straminea (Phytopseudomonas straminea): proA (Q9AQI0)
- Pseudomonas syringae pv. syringae (strain B728a): Psyr_1256 (Q4ZX15), Psyr_2092 (Q4ZUN7)
- Pseudomonas syringae pv. tomato (strain ATCC BAA-871 / DC3000): PSPTO_1443 (Q886Y2), PSPTO_2294 (Q883Q6)
- Ralstonia nicotianae (strain ATCC BAA-1114 / GMI1000) (Ralstonia solanacearum): RSc1354 (Q8XZP1)
- Rattus norvegicus (Rat): Fahd1 (Q6AYQ8)
- Rhodopseudomonas palustris (strain ATCC BAA-98 / CGA009): RPA3174 (Q6N509)
- Rhodopseudomonas palustris (strain BisA53): RPE_3438 (Q07L14)
- Rhodopseudomonas palustris (strain BisB18): RPC_3351 (Q211P3)
- Rhodopseudomonas palustris (strain BisB5): RPD_3092 (Q135C1)
- Rhodopseudomonas palustris (strain HaA2): RPB_2368 (Q2IXI7)
- Rhodopseudomonas palustris (strain TIE-1): Rpal_3584 (B3QAW1)
- Rhodospirillum centenum (strain ATCC 51521 / SW): RC1_2349 (B6IPN3)
- Saccharomyces cerevisiae (strain ATCC 204508 / S288c) (Baker's yeast): YER010C (P40011)
- Saccharopolyspora erythraea (strain ATCC 11635 / DSM 40517 / JCM 4748 / NBRC 13426 / NCIMB 8594 / NRRL 2338): SACE_2149 (A4FBN0)
- Shewanella oneidensis (strain ATCC 700550 / JCM 31522 / CIP 106686 / LMG 19005 / NCIMB 14063 / MR-1): SO_2567 (Q8EE23)
- Sphingobium sp. (strain NBRC 103272 / SYK-6): ligK (G2IQQ8)
- Stutzerimonas stutzeri (strain A1501) (Pseudomonas stutzeri): PST_3733 (A4VQV5), PST_2040 (A4VL60)
- Thermus thermophilus (strain ATCC 27634 / DSM 579 / HB8): TTHA1322 (Q5SIP7)
- Thermus thermophilus (strain ATCC BAA-163 / DSM 7039 / HB27): TT_C0958 (Q72J23)
- Thioalkalivibrio sulfidiphilus (strain HL-EbGR7): Tgr7_2551 (B8GM40)
- Vibrio cholerae serotype O1 (strain ATCC 39315 / El Tor Inaba N16961): VC_2366 (Q9KPK1)
- Vibrio parahaemolyticus serotype O3:K6 (strain RIMD 2210633): VP0492 (Q87SD2)
- Vibrio vulnificus (strain CMCP6): VV1_0547 (Q8DEP0)
- Vibrio vulnificus (strain YJ016): VV0648 (Q7MNR7)
- Xanthomonas campestris pv. campestris (strain 8004): XC_1480 (Q4UWM5)
- Xanthomonas campestris pv. campestris (strain ATCC 33913 / DSM 3586 / NCPPB 528 / LMG 568 / P 25): XCC2637 (Q8P7H4)
- Xanthomonas campestris pv. campestris (strain B100): xcc-b100_1525 (B0RQZ0)
- Xanthomonas citri pv. citri (strain 306): XAC2807 (Q8PIT8)
- Xanthomonas euvesicatoria pv. vesicatoria (strain 85-10) (Xanthomonas campestris pv. vesicatoria): XCV2968 (Q3BRB4)
- Xanthomonas oryzae pv. oryzae (strain MAFF 311018): XOO1443 (Q2P5H9)
- Xanthomonas oryzae pv. oryzae (strain PXO99A): PXO_04832 (B2SSI8)

This is EC 4.1.1.112, oxaloacetate decarboxylase.
Other names: oxalate beta-decarboxylase; oxaloacetate carboxy-lyase
Class: Lyases (EC 4.-.-.-) > Carbon-carbon lyases (EC 4.1.-.-) > Carboxy-lyases (EC 4.1.1.-)
Comments:
- The enzymes from the fish Gadus morhua (Atlantic cod) and the bacterium Micrococcus luteus prefer Mn(2+), while those from the bacteria Pseudomonas putida and Pseudomonas aeruginosa prefer Mg(2+).
- Unlike EC 7.2.4.2, there is no evidence of the enzyme's involvement in Na(+) transport.
- Formerly EC 4.1.1.3.
